ModelSEED biochemistry: compounds

decanoate ester (cpd41560): formula C11H22O2, charge 0; SMILES CCCCCCCCCC(=O)OC; InChIKey YRHYCMZPEVDGFQ-UHFFFAOYSA-N; synonyms caprate ester; caprate esters; decanoate esters; n-decanoate ester; n-decanoate esters; ChEBI 87658; reaction: H2O + decanoate ester <=> Alcohol + H+ + Decanoate (rxn52454)
a dodecanoate ester (cpd41561): formula C12H23O2R, charge 0; SMILES *OC(=O)CCCCCCCCCCC; synonyms dodecanoate ester; dodecanoate esters; laurate ester; laurate esters; ChEBI 87659; reaction: H2O + a dodecanoate ester <=> Alcohol + H+ + ddca (rxn52455)
(25R)-3beta-hydroxycholest-5-en-7-one-26-oate (cpd41563): formula C27H41O4, charge -1; SMILES C[C@H](CCC[C@@H](C)[C@H]1CC[C@H]2[C@@H]3C(=O)C=C4C[C@@H](O)CC[C@]4(C)[C@H]3CC[C@]12C)C(=O)[O-]; InChIKey QOEPZHFZXUROGV-BXDHRDAUSA-M; synonyms (3beta,25R)-3-hydroxy-7-oxocholest-5-en-26-oate; ChEBI 87678; reaction: O2 + H+ + 2 Reduced adrenodoxin + (25R)-3beta-hydroxycholest-5-en-7-one-26-al <=> H2O + 2 Oxidized adrenodoxin + (25R)-3beta-hydroxycholest-5-en-7-one-26-oate (rxn52458)
a tetradecanoate ester (cpd41564): formula C14H27O2R, charge 0; SMILES *OC(=O)CCCCCCCCCCCCC; synonyms myristate ester; myristate esters; tetradecanoate esters; ChEBI 87691; reaction: H2O + a tetradecanoate ester <=> Alcohol + H+ + Myristic acid (rxn52459)
(24E)-3alpha,7alpha-dihydroxy-5beta-cholest-24-en-26-oyl-CoA (cpd41565): formula C48H74N7O19P3S, charge -4; SMILES C/C(=C\CC[C@@H](C)[C@H]1CC[C@H]2[C@@H]3[C@H](O)C[C@@H]4C[C@H](O)CC[C@]4(C)[C@H]3CC[C@]12C)C(=O)SCCNC(=O)CCNC(=O)[C@H](O)C(C)(C)COP(=O)([O-])OP(=O)([O-])OC[C@H]1O[C@@H](n2cnc3c(N)ncnc32)[C@H](O)[C@@H]1OP(=O)([O-])[O-]; InChIKey SEBZZAWTQNNGPK-RDYMGNODSA-J; synonyms (24E)-3alpha,7alpha-dihydroxy-5beta-cholest-24-en-26-oyl-coenzyme A(4-); ChEBI 87700; reaction: H2O + (24E)-3alpha,7alpha-dihydroxy-5beta-cholest-24-en-26-oyl-CoA <=> (24R,25R)-3alpha,7alpha,24-trihydroxy-5beta-cholestanoyl CoA (rxn52463)
3alpha,7alpha-dihydroxy-24-oxo-5beta-cholestan-26-oyl-CoA (cpd41566): formula C48H74N7O20P3S, charge -4; SMILES CC(C(=O)CC[C@@H](C)[C@H]1CC[C@H]2[C@@H]3[C@H](O)C[C@@H]4C[C@H](O)CC[C@]4(C)[C@H]3CC[C@]12C)C(=O)SCCNC(=O)CCNC(=O)[C@H](O)C(C)(C)COP(=O)([O-])OP(=O)([O-])OC[C@H]1O[C@@H](n2cnc3c(N)ncnc32)[C@H](O)[C@@H]1OP(=O)([O-])[O-]; InChIKey QWTJBRPOHKIMDT-MVFHLHSISA-J; synonyms 3alpha,7alpha-dihydroxy-24-oxo-5beta-cholestan-26-oyl-coenzyme A(4-); ChEBI 87704; reaction: NAD + (24R,25R)-3alpha,7alpha,24-trihydroxy-5beta-cholestanoyl CoA <=> NADH + H+ + 3alpha,7alpha-dihydroxy-24-oxo-5beta-cholestan-26-oyl-CoA (rxn52462)
ganglioside GD1c (d18:1(4E)) (cpd41569): formula C67H111N4O39R, charge -2; SMILES *C(=O)N[C@@H](CO[C@@H]1O[C@H](CO)[C@@H](O[C@@H]2O[C@H](CO)[C@H](O[C@@H]3O[C@H](CO)[C@H](O)[C@H](O[C@@H]4O[C@H](CO)[C@H](O)[C@H](O[C@]5(C(=O)[O-])C[C@H](O)[C@@H](NC(C)=O)[C@H]([C@H](O)[C@@H](CO)O[C@]6(C(=O)[O-])C[C@H](O)[C@@H](NC(C)=O)[C@H]([C@H](O)[C@H](O)CO)O6)O5)[C@H]4O)[C@H]3NC(C)=O)[C@H](O)[C@H]2O)[C@H](O)[C@H]1O)[C@H](O)/C=C/CCCCCCCCCCCCC; synonyms ganglioside GD1c(2-); ChEBI 87787; reaction: CMP-N-acetylneuraminate + ganglioside GM1b (d18:1(4E)) <=> CMP + H+ + ganglioside GD1c (d18:1(4E)) (rxn52471)
ganglioside GP1calpha (d18:1(4E)) (cpd41570): formula C100H159N7O63R, charge -5; SMILES *C(=O)N[C@@H](CO[C@@H]1O[C@H](CO)[C@@H](O[C@@H]2O[C@H](CO)[C@H](O[C@@H]3O[C@H](CO[C@]4(C(=O)[O-])C[C@H](O)[C@@H](NC(C)=O)[C@H]([C@H](O)[C@H](O)CO)O4)[C@H](O)[C@H](O[C@@H]4O[C@H](CO)[C@H](O)[C@H](O[C@]5(C(=O)[O-])C[C@H](O)[C@@H](NC(C)=O)[C@H]([C@H](O)[C@H](O)CO)O5)[C@H]4O)[C@H]3NC(C)=O)[C@H](O[C@]3(C(=O)[O-])C[C@H](O)[C@@H](NC(C)=O)[C@H]([C@H](O)[C@@H](CO)O[C@]4(C(=O)[O-])C[C@H](O)[C@@H](NC(C)=O)[C@H]([C@H](O)[C@@H](CO)O[C@]5(C(=O)[O-])C[C@H](O)[C@@H](NC(C)=O)[C@H]([C@H](O)[C@H](O)CO)O5)O4)O3)[C@H]2O)[C@H](O)[C@H]1O)[C@H](O)/C=C/CCCCCCCCCCCCC; synonyms ganglioside GP1c alpha(5-); ganglioside GP1calpha(5-); ChEBI 87802; reaction: CMP-N-acetylneuraminate + Ganglioside-GQ1c <=> CMP + H+ + ganglioside GP1calpha (d18:1(4E)) (rxn52474)
3-(3-hydroxyphenyl)-propanoyl-CoA (cpd41571): formula C30H40N7O18P3S, charge -4; SMILES CC(C)(COP(=O)([O-])OP(=O)([O-])OC[C@H]1O[C@@H](n2cnc3c(N)ncnc32)[C@H](O)[C@@H]1OP(=O)([O-])[O-])[C@@H](O)C(=O)NCCC(=O)NCCSC(=O)CCc1cccc(O)c1; InChIKey CSPSLSQSVDSPEN-FUEUKBNZSA-J; synonyms 3-(3-hydroxyphenyl)propanoyl-coenzyme A(4-); 3-(3-hydroxyphenyl)propionyl-CoA(4-); 3-(3-hydroxyphenyl)propionyl-coenzyme A(4-); 3-(m-hydroxyphenyl)propanoyl-coenzyme A(4-); 3-(m-hydroxyphenyl)propionyl-CoA(4-); 3-(m-hydroxyphenyl)propionyl-coenzyme A(4-); ChEBI 87803; reaction: 3 H+ + 3 Malonyl-CoA + 3-(3-hydroxyphenyl)-propanoyl-CoA => 4 CoA + 4 CO2 + 3,3',5-trihydroxybibenzyl (rxn52475)
3,3',5-trihydroxybibenzyl (cpd41572): formula C14H14O3, charge 0; SMILES Oc1cccc(CCc2cc(O)cc(O)c2)c1; InChIKey UMZJVKFVOMTAFO-UHFFFAOYSA-N; synonyms 5-[2-(3-hydroxyphenyl)ethyl]benzene-1,3-diol; ChEBI 87804; reaction: 3 H+ + 3 Malonyl-CoA + 3-(3-hydroxyphenyl)-propanoyl-CoA => 4 CoA + 4 CO2 + 3,3',5-trihydroxybibenzyl (rxn52475)
2-ethylhexanal (cpd41573): formula C8H16O, charge 0; SMILES CCCCC(C=O)CC; InChIKey LGYNIFWIKSEESD-UHFFFAOYSA-N; synonyms 2-ethylcaproaldehyde; 2-ethylhexaldehyde; 2-ethylhexan-1-al; 2-ethylhexylaldehyde; 3-formylheptane; alpha-ethylcaproaldehyde; alpha-ethylhexanal; beta-propyl-alpha-ethylacrolein; MetaCyc CPD-21772; ChEBI 87809; reaction: O2 + 2-Oxoglutarate + 2-ethylhexyl sulfate => CO2 + Succinate + Sulfate + H+ + 2-ethylhexanal (rxn52477)
3-methylmalate (cpd41574): formula C5H6O5, charge -2; SMILES CC(C(=O)[O-])C(O)C(=O)[O-]; InChIKey NPYQJIHHTGFBLN-UHFFFAOYSA-L; synonyms 2-hydroxy-3-methylbutanedioate; 2-hydroxy-3-methylsuccinate; beta-methylmalate(2-); ChEBI 87810; reaction: H2O + Glyoxalate + Propionyl-CoA <=> CoA + H+ + 3-methylmalate (rxn52478)
D-ribitol 1-phosphate (cpd41575): formula C5H11O8P, charge -2; SMILES O=P([O-])([O-])OC[C@H](O)[C@H](O)[C@H](O)CO; InChIKey VJDOAZKNBQCAGE-MROZADKFSA-L; synonyms 1-O-phosphonato-D-ribitol; ChEBI 87817; reaction: H2O + D-ribitol 1-phosphate <=> Phosphate + Ribitol (rxn52484)
L-methionine sulfone (cpd41576): formula C5H11NO4S, charge 0; SMILES CS(=O)(=O)CC[C@H]([NH3+])C(=O)[O-]; InChIKey UCUNFLYVYCGDHP-BYPYZUCNSA-N; synonyms (2S)-2-azaniumyl-4-(methanesulfonyl)butanoate; L-methionine sulfone zwitterion; ChEBI 87824; reaction: Acetyl-CoA + L-methionine sulfone <=> CoA + H+ + N-acetyl-L-methionine sulfone (rxn52485)
N-acetyl-L-methionine sulfone (cpd41577): formula C7H12NO5S, charge -1; SMILES CC(=O)N[C@@H](CCS(C)(=O)=O)C(=O)[O-]; InChIKey IVORICMEPQUECP-LURJTMIESA-M; synonyms (2S)-2-acetamido-4-(methanesulfonyl)butanoate; N-acetylmethioninate sulfone; ChEBI 87825; reaction: Acetyl-CoA + L-methionine sulfone <=> CoA + H+ + N-acetyl-L-methionine sulfone (rxn52485)
N-acetyl-L-methionine sulfoximine (cpd41578): formula C7H13N2O4S, charge -1; SMILES CC(=O)N[C@@H](CCS(C)(=N)=O)C(=O)[O-]; InChIKey NBUSDVOJMKDYAH-TZKMECQKSA-M; synonyms (2S)-2-acetamido-4-(S-methanesulfonimidoyl)butanoate; N-acetyl-L-methioninate sulfoximine; N-acetylmethioninate sulfoximine; N-acetylmethionine sulfoximine(1-); ChEBI 87827; reaction: Acetyl-CoA + L-Methionine sulfoximine <=> CoA + H+ + N-acetyl-L-methionine sulfoximine (rxn52486)
N(6)-glutaryl-L-lysine residue (cpd41579): formula C11H18N2O4R2, charge 0; SMILES *[NH2+][C@@H](CCCCNC(=O)CCCC(=O)[O-])C(*)=O; synonyms N(6)-glutaryllysine(1-) residue; ChEBI 87828
2''-O-glutaryl-ADP-D-ribose (cpd41580): formula C20H26N5O17P2, charge -3; SMILES Nc1ncnc2c1ncn2[C@@H]1O[C@H](COP(=O)([O-])OP(=O)([O-])OC[C@H]2OC(O)[C@H](OC(=O)CCCC(=O)[O-])[C@@H]2O)[C@@H](O)[C@H]1O; InChIKey YKONEZRCCFZUGL-GCGJIVQHSA-K; ChEBI 87829; reaction: H2O + NAD + N(6)-glutaryl-L-lysyl-[protein] <=> Nicotinamide + 2''-O-glutaryl-ADP-D-ribose + L-lysyl-[protein] (rxn52487)
N(6)-succinyl-L-lysine residue (cpd41581): formula C10H16N2O4R2, charge 0; SMILES *[NH2+][C@@H](CCCCNC(=O)CCC(=O)[O-])C(*)=O; synonyms N(6)-succinyllysine(1-) residue; ChEBI 87830
N(6)-malonyl-L-lysine residue (cpd41582): formula C9H14N2O4R2, charge 0; SMILES *[NH2+][C@@H](CCCCNC(=O)CC(=O)[O-])C(*)=O; synonyms N(6)-malonyllysine(1-) residue; ChEBI 87831
2''-O-succinyl-ADP-D-ribose (cpd41583): formula C19H24N5O17P2, charge -3; SMILES Nc1ncnc2c1ncn2[C@@H]1O[C@H](COP(=O)([O-])OP(=O)([O-])OC[C@H]2OC(O)[C@H](OC(=O)CCC(=O)[O-])[C@@H]2O)[C@@H](O)[C@H]1O; InChIKey AKEYIRFGFICPER-DBTCLECXSA-K; synonyms 2''-O-succinyl-ADP-ribose(3-); ChEBI 87832; reaction: H2O + NAD + N(6)-succinyl-L-lysyl-[protein] <=> Nicotinamide + 2''-O-succinyl-ADP-D-ribose + L-lysyl-[protein] (rxn52488)
2''-O-malonyl-ADP-D-ribose (cpd41584): formula C18H22N5O17P2, charge -3; SMILES Nc1ncnc2c1ncn2[C@@H]1O[C@H](COP(=O)([O-])OP(=O)([O-])OC[C@H]2OC(O)[C@H](OC(=O)CC(=O)[O-])[C@@H]2O)[C@@H](O)[C@H]1O; InChIKey MGHFTDDAANKBKA-IQSXCWIYSA-K; synonyms 2''-O-malonyl-ADP-ribose(3-); ChEBI 87833; reaction: H2O + NAD + N(6)-malonyl-L-lysyl-[protein] <=> Nicotinamide + 2''-O-malonyl-ADP-D-ribose + L-lysyl-[protein] (rxn52489)
Delta(1)-pyrroline-(4S)-hydroxy-2-carboxylate (cpd41585): formula C5H6NO3, charge -1; SMILES O=C([O-])C1=NC[C@@H](O)C1; InChIKey AOMLMYXPXUTBQH-VKHMYHEASA-M; synonyms (3S)-3-hydroxy-3,4-dihydro-2H-pyrrole-5-carboxylate; ChEBI 87834; reaction: NADP + L-Hydroxyproline <=> NADPH + 2 H+ + Delta(1)-pyrroline-(4S)-hydroxy-2-carboxylate (rxn52492)
ketocytochalasin (cpd41586): formula C28H33NO3, charge 0; SMILES CC1=C[C@@H]2/C=C/C[C@H](C)C(=O)[C@@H](C)/C=C/C(=O)[C@@]23C(=O)N[C@@H](Cc2ccccc2)[C@@H]3[C@@H]1C; InChIKey MZRDRLOYHFZNCS-IZVHRENNSA-N; synonyms (3S,3aR,4S,6aS,7E,10S,12S,13E,15aS)-3-benzyl-4,5,10,12-tetramethyl-3,3a,4,6a,9,10-hexahydro-1H-cycloundeca[d]isoindole-1,11,15(2H,12H)-trione; ChEBI 87837; reaction: NADPH + O2 + H+ + ketocytochalasin => H2O + NADP + iso-precytochalasin (rxn52495)
cytochalasin Z16 (cpd41588): formula C28H33NO5, charge 0; SMILES CC1=C[C@@H]2/C=C/C[C@H](C)C(=O)[C@@H](C)/C=C/OC(=O)O[C@@]23C(=O)N[C@@H](Cc2ccccc2)[C@@H]3[C@@H]1C; InChIKey DDDUJNASCQCTDS-MXWWOFSUSA-N; synonyms (4E,6S,8S,10E,11aS,14S,14aS,15S,17aR)-15-benzyl-6,8,13,14-tetramethyl-9,11a,14,14a,15,16-hexahydro-2H-[1,3]dioxacyclotridecino[4,5-d]isoindole-2,7,17(6H,8H)-trione; ChEBI 87839; reaction: NADPH + O2 + H+ + iso-precytochalasin <=> H2O + NADP + cytochalasin Z16 (rxn52496)
cis-3-hydroxy-D-proline (cpd41589): formula C5H9NO3, charge 0; SMILES O=C([O-])[C@@H]1[NH2+]CC[C@@H]1O; InChIKey BJBUEDPLEOHJGE-IUYQGCFVSA-N; synonyms (2R,3S)-3-hydroxypyrrolidin-1-ium-2-carboxylate; ChEBI 87840; reaction: trans-L-3-Hydroxyproline <=> cis-3-hydroxy-D-proline (rxn52497)
4-pregnen-20,21-diol-3-one (cpd41590): formula C21H32O3, charge 0; SMILES C[C@]12CC[C@H]3[C@@H](CC=C4CC(=O)CC[C@@]43C)[C@@H]1CC[C@@H]2C(O)CO; InChIKey SVECGHUECBJVOU-FYGMKCHKSA-N; synonyms 20,21-dihydroxypregn-4-en-3-one; ChEBI 87841; reaction: NAD + 4-pregnen-20,21-diol-3-one <=> NADH + H+ + DOC (rxn52498)
N-acetyl-alpha-neuraminosyl-(2->3)-beta-D-galactosyl-(1->3)-alpha-L-fucosyl-(1->4)-[N-acetyl-beta-D-glucosaminyl-(1->3)]-beta-D-galactosyl-(1->4)-beta-D-glucosyl-(1<->1')-N-acyl-sphing-4-enine (cpd41595): formula C62H105N3O35R, charge -1; SMILES *C(=O)N[C@@H](CO[C@@H]1O[C@H](CO)[C@@H](O[C@@H]2O[C@H](CO)[C@H](O)[C@H](O[C@@H]3O[C@H](CO)[C@@H](O[C@@H]4O[C@@H](C)[C@@H](O)[C@@H](O)[C@@H]4O)[C@H](O[C@@H]4O[C@H](CO)[C@H](O)[C@H](O[C@]5(C(=O)[O-])C[C@H](O)[C@@H](NC(C)=O)[C@H]([C@H](O)[C@H](O)CO)O5)[C@H]4O)[C@H]3NC(C)=O)[C@H]2O)[C@H](O)[C@H]1O)[C@H](O)/C=C/CCCCCCCCCCCCC; synonyms Sialyl Lewis(a)(1-); alpha-N-acetylneuraminosyl-(2->3)-beta-D-galactosyl-(1->3)-alpha-[L-fucosyl-(1->4)]-N-acetyl-beta-D-glucosaminyl-(1->3)-beta-D-galactosyl-(1->4)-beta-D-glucosyl-(1<->1')-N-acylsphingosine(1-); alpha-Neup5Ac-(2->3)-beta-D-Galp-(1->3)-[alpha-L-Fucp-(1->4)]-beta-D-GlcpNAc-(1->3)-beta-D-Galp-(1->4)-beta-D-Glcp-(1<->1')-Cer(1-); ChEBI 88088; reaction: GDP-beta-L-fucose + sLc4Cer <=> GDP + H+ + N-acetyl-alpha-neuraminosyl-(2->3)-beta-D-galactosyl-(1->3)-alpha-L-fucosyl-(1->4)-[N-acetyl-beta-D-glucosaminyl-(1->3)]-beta-D-galactosyl-(1->4)-beta-D-glucosyl-(1<->1')-N-acyl-sphing-4-enine (rxn52526)